Organism: multiple species (generic pathway)

Steps (the source gives no order; links and order are inferred where one step's product is used by another):

Step 1. State transition
Reaction: pyruvate + glyceraldehyde-3-phosphate => 1-deoxy-D-xylulose-5-phosphate
Enzyme or catalyst: 1-Deoxyxylulose-5-phosphate synthase
Where:
  1-Deoxyxylulose-5-phosphate synthase: family of Aquifex aeolicus VF5 dxs; Arabidopsis thaliana DXS, DXPS3; Bacillus subtilis subsp. subtilis str. 168 dxs; Chlamydia trachomatis D/UW-3/CX dxs; Chlamydomonas reinhardtii CHLRE_07g356350v5; Deinococcus radiodurans R1 = ATCC 13939 = DSM 20539 dxs; Escherichia coli K-12 dxs; Fusobacterium nucleatum subsp. nucleatum ATCC 25586 C7Y58_10300, dxs; Mycobacterium tuberculosis H37Rv dxs2, dxs; Plasmodium falciparum 3D7 PF3D7_1337200; Pseudomonas aeruginosa PAO1 dxs; Streptomyces coelicolor A3(2) dxs2, dxs1; Synechocystis sp. PCC 6803 substr. Kazusa dxs; Thermotoga maritima MSB8 dxs
Followed by: step 2

Step 2. State transition
Reaction: tyrosine + 1-deoxy-D-xylulose-5-phosphate => 4-methyl-5-(hydroxyethyl) thiazole phosphate + 4-hydroxy-benzyl alcohol
Enzyme or catalyst: 4-Methyl-5-(hydroxyethyl)-thiazole phosphate synthase
Followed by: step 6

Step 3. State transition
Reaction: ATP + 5-phosphoribosyl-5-aminoimidazole + 4-amino-5-hydroxymethyl 2-methylpyrimidine => ADP + 4-amino-5-hydroxymethyl-2-methylpyrimidine-phosphate
Enzyme or catalyst: Hydroxymethylpyrimidine kinase
Followed by: step 4

Step 4. State transition
Reaction: ATP + 4-amino-5-hydroxymethyl-2-methylpyrimidine-phosphate => ADP + 4-amino-5-hydroxymethyl-2 methylpyrimidine-pyrophosphate
Enzyme or catalyst: Hydroxymethylpyrimidine phosphate kinase
Followed by: step 6

Step 5. State transition
Reaction: 4-methyl-5-(hydroxyethyl)thiazole + ATP => ADP + 4-methyl-5-(hydroxyethyl) thiazole phosphate
Enzyme or catalyst: Hydroxyethyl thiazole kinase
Followed by: step 6

Step 6. State transition
Reaction: 4-methyl-5-(hydroxyethyl) thiazole phosphate + 4-amino-5-hydroxymethyl-2 methylpyrimidine-pyrophosphate => PPi + thiamine-phosphate
Enzyme or catalyst: Thiamin phosphate synthase
Where:
  Thiamin phosphate synthase: family of Aquifex aeolicus VF5 thiE1; Bacillus subtilis subsp. subtilis str. 168 thiE; Bacteroides thetaiotaomicron VPI-5482 thiE; Deinococcus radiodurans R1 = ATCC 13939 = DSM 20539 thiE; Fusobacterium nucleatum subsp. nucleatum ATCC 25586 thiE; Gloeobacter violaceus PCC 7421 thiE; Leptospira interrogans serovar Lai str. 56601 thiE; Methanosarcina acetivorans C2A thiE; Rhodopirellula baltica SH 1 thiE; Streptomyces coelicolor A3(2) thiE
Followed by: step 8

Step 7. State transition
Reaction: thiamine + ATP => ADP + thiamine-phosphate
Enzyme or catalyst: Thiamin kinase
Followed by: step 8

Step 8. State transition
Reaction: thiamine-phosphate => thiamine pyrophosphate
Enzyme or catalyst: Thiamin phosphate kinase

These steps make up the pathway: Thiamin biosynthesis
PANTHER Pathway P02779

The biosynthesis of thiamin (Vitamin B1). Thiamin is a cofactor for a small number of decarboxylating enzymes that are central to metabolism.
Website=www.biocyc.org/Ecoli/Pathways/
Reference: Voet and Voet (textbook) Biochemistry